Dimethipin: biotransformation pathway (enviPath, EAWAG-SOIL)

The aerobic degradation of [14C] dimethipin in soil was investigated in three laboratory studies. Three European and two USA soils were tested. In the first laboratory degradation study a USA sandy loam soil (test conditions: dark, 25°C and 75% 1/3 moisture) was used. Dimethipin was little metabolised. A polar metabolite was found in the water extract of Day 365. However this metabolite represented only 2.3% and consisted of several components. The main residue in soil was the parent compound. After 365 days, 7.4% of the applied radioactivity was trapped as 14CO2. Non-extractable residues reached 36.0 (?? 23.7). The DT50 and DT90 values of dimethipin, assuming first order reaction kinetics, were determined to be 413 and 1371 days. In the second laboratory degradation study two standard German soils (loamy sand soils) and one Swiss field soil (sandy loam) (test conditions: dark, 22±2°C and 40% of the WHCmax) were used. The degradation of dimethipin was mainly based on mineralisation to CO2. After 168 days, 30.2% of the applied radioactivity was trapped as 14CO2. Non-extractable residues reached 18.5- 24.9%. The DT50 and DT90 values of dimethipin, assuming first order reaction kinetics, ranged from 139 to 161 days and from 463 to 535 days respectively. Metabolites were tentatively identified. Two metabolites (H4 and H9) and one unknown polar compound were tentatively identified, but were always below 7%. The DT50 and DT90 values of dimethipin, assuming first order reaction kinetics, ranged from 139 to 161 days and from 463 to 535 days respectively. In the third degradation study a USA sandy loam soil (test conditions: dark, 25°C) was used. Dissipation of dimethipin occurred mainly by adsorption and/or incorporation into the soil organic matter. After 350 days, only 3.1% of the applied radioactivity was trapped as 14CO2. Non-extractable residues reached 34.2%. The DT50 and DT90 values of dimethipin, assuming first order reaction kinetics, were determined to be 673 and 2236 days. Based on existing DT50 values at 22 and 25 °C for dimethipin (DT50= 139- 673 days), the DT50 values at 20°C are estimated to be in the range from 163 to 1004 days (Mean DT50 = 431 days). Based on the DT50 values at 20°C for dimethipin (DT50 = 163 - 1004 days) and a Q10 factor of 2.2, the DT50 values at 10°C are estimated to be 363 to 2234 days (Mean DT50 = 1024 days).